A biochemical reaction

## Equation
4-Chlorophenoxyacetate + 2-Oxoglutarate + Oxygen <=> 4-Chlorophenol + Glyoxylate + Succinate + CO2

## Compounds
* Oxygen (C00007, O2)
* CO2 (C00011, CO2)
* 2-Oxoglutarate (C00026, C5H6O5)
* Succinate (C00042, C4H6O4)
* Glyoxylate (C00048, C2H2O3)
* 4-Chlorophenol (C02124, C6H5ClO)
* 4-Chlorophenoxyacetate (C07088, C8H7ClO3)

## Substrate-product pairs
* Glyoxylate / 4-Chlorophenoxyacetate (RC01371)
* 4-Chlorophenol / 4-Chlorophenoxyacetate (RC01372)

## Pathways
* Chlorocyclohexane and chlorobenzene degradation (map00361)
* Microbial metabolism in diverse environments (map01120)
* Degradation of aromatic compounds (map01220)

Name of this reaction: 4-chlorophenoxyacetate dioxygenase
KEGG reaction R05493

## Enzymes
* (EC 1.14.11.-)

## Orthologs
* 2,4-dichlorophenoxyacetate dioxygenase (tfdA, K06912)
